Category: SUN family
Organism: Homo sapiens
Source: HGNC, mainclass

Members (5):
1. SPAG4, SUN1, SUN2, SUN3, SUN5